Pathway figure: Cytokine storm in the pathophysiology of COVID-19: Possible functional disturbances of miRNAs
Paper: PMC8452524
Automatic matches of the figure's words to Homo sapiens gene names (unchecked): ACE2, TBK1, TRAF3, IRF3, TLR3, TLR7, TMPRSS2, FURIN, TLR8, MYD88, IRAK4, IRAK1, IRAK2, TRAF6, IRF7, MAVS, NOX4, STAT3, ADAM17, NLRP3, SOCS3, LOX
